Text mining of the figure suggests these Homo sapiens genes: PGC, STAT3, GSK3B

Caption: Signal transduction in cardioprotection: the extracellular signalling molecules adenosine, bradykinin and opioids act as triggers, the respective receptors and downstream activated protein kinases as mediators and the mitochondria as effectors (modified from Heusch et al., ). eNOS/PKG, endothelial NOS/PKG pathway; gp130, glycoprotein 130; GSK3β, glycogen synthase kinase 3β; KATP, mitochondrial ATP-sensitive K+ channel: MPTP, mitochondrial permeability transition pore; NPR, natriuretic peptide receptor; P70S6K, p70 ribosomal S6 protein kinase; pGC, particulate guanylate cyclase; RISK, reperfusion injury salvage kinase pathway; ROS, reactive oxygen species; SAFE, survivor activating factor enhancement pathway; sGC, soluble guanylate cyclase; TNFR, tumour necrosis factor receptor.
Paper: Extracellular signalling molecules in the ischaemic/reperfused heart – druggable and translatable for cardioprotection?. P Kleinbongard, et al. Br J Pharmacol. 2015 Apr;172(8):2010-2025. PMC4386978, Figure 1
Pathway figure: Extracellular signalling molecules in the ischaemic/reperfused heart – druggable and translatable for cardioprotection?.
